Beta-1 adrenergic receptor
Homo sapiens, CORUM

Most of the receptors expressed in cells exist as constitutive dimers and that, at least in undifferentiated fibroblasts, the proportion of homo- and heterodimers between the closely related beta1- and beta2-adrenergic receptors is determined by their relative levels of expression (PMID: 12244098).

Synonyms: ADRB1 homodimer
Functions: G protein-coupled receptor signaling pathway; adrenergic receptor signaling pathway
Drugs: Nadolol, penbutolol, pindolol, propranolol, and timolol are non-selective first generation beta-blockers (PMID: 31809852). Acebutolol, atenolol, bisoprolol, esmolol, and metoprolol are second generation beta1-selective blockers (PMID: 31809852). Carteolol, carvedilol, and labetalol are non-selective third generation beta-blockers (PMID: 31809852). Betaxolol, celiprolol, and nebivolol are third generation beta1-selective blockers (PMID: 31809852). In addition to their beta-blocking action, however, propranolol and timolol have high affinity for 5-hydroxytryptamine (serotonin or 5-HT) receptors, namely 5HT2B and 5HT2C, which play a pivotal role in the pathophysiology of migraine via 5-HT synthesis. It has been shown that beta-blockers with intrinsic sympathomimetic activity (i.e., acebutolol, oxprenolol, pindolol) are not as effective in migraine prevention (PMID: 31809852). Some of the beta-blockers, first of all pindolol, but also acebutolol, carteolol and celiprolol, are capable of stimulating beta-1 receptors in the absence of catecholamine. These are partial agonists with intrinsic sympathomimetic activity that become functional antagonists in the presence of high concentrations of noradrenaline and adrenaline (PMID: 31809852). Arbutamine, a new potent non-selective beta-adrenoceptor agonist with mild alpha 1-sympathomimetic activity, has been developed specifically for pharmacological stress testing (PMID: 9183607). The inotropic activity of dobutamine has previously been attributed to selective stimulation of myocardial beta 1-adrenoceptors. However, recent studies from a number of laboratories indicate that the mechanism of action of dobutamine is substantially more complex. Dobutamine has the capacity to stimulate beta 1-, beta 2-, and alpha 1-adrenoceptors in the cardiovascular system at doses that approximate those used clinically. It has recently been suggested that the inotropic activity of dobutamine results from combined beta 1- and alpha 1-adrenoceptor stimulation in the myocardium, and that this activity could explain, at least in part, the inotropic selectivity of the compound (PMID: 3310640). Epinephrine and norepinephrine are non-selective adrenic receptor agonists, their actions result from the activation of nine different adrenoreceptors (PMID: 30740663). Dopamine is an immediate precursor of norepinephrine and epinephrine (PMID: 32473788). L-threo-3,4-dihydroxyphenylserine (L-DOPS, droxidopa) is a synthetic catecholamino acid. When taken orally, L-DOPS is converted to the sympathetic neurotransmitter, norepinephrine (NE), via decarboxylation catalyzed by L-aromatic-amino-acid decarboxylase (LAAAD) (PMID: 17214596). Isoprenaline is a non-selective beta-receptor agonist, lacking alpha-agonist effect (PMID: 27919274). Metipranolol and levobunolol are non-cardio-selective beta-adrenoceptor antagonists (PMID: 2883990). Bupranolol is a beta1- and beta2-blocking drug with some intrinsic sympathomimetic and local anesthetic activity (PMID: 3951800). Landiolol is an ultra-short-acting intravenous beta1-blocker (PMID: 38045455). Propafenone is acting as a non-selective beta-blocker (PMID: 12395362). Sotalol, timolol, propranolol, and carvedilol are nonselective beta-blockers (PMID: 37885367). Levobetaxolol is a potent, high affinity and beta1-selective adrenoceptor antagonist (PMID: 11572462).
Cell line: HEK-293T cells
Purification: bioluminescence resonance energy transfer
Reference: PMID 12244098

Subunits (1):
- ADRB1 (adrenoceptor beta 1): Beta-1 adrenergic receptor; 2 copies
